# UGT8, UDP glycosyltransferase 8 (Homo sapiens)

Lipid-related gene in the LIPID MAPS Proteome Database (LMP002504). Gene ID 7368. UniProt Q16880.

Synonyms: CGT; UGT4
Alternate names: 2-hydroxyacylsphingosine 1-beta-galactosyltransferase; cerebroside synthase; ceramide UDP-galactosyltransferase; uridine diphosphate glycosyltransferase 8; UDP-galactose ceramide galactosyltransferase; UDP-galactose-ceramide galactosyltransferase
Map Location: 4q26
EC Number: 2.4.1.45
Summary: The protein encoded by this gene belongs to the UDP-glycosyltransferase family. It catalyzes the transfer of galactose to ceramide, a key enzymatic step in the biosynthesis of galactocerebrosides, which are abundant sphingolipids of the myelin membrane of the central and peripheral nervous systems. Alternatively spliced transcript variants have been found for this gene. [provided by RefSeq, Sep 2011]
Catalytic Activity: UDP-alpha-D-galactose + 2-(2- hydroxyacyl)sphingosine = UDP + 1-(beta-D-galactosyl)-2-(2- hydroxyacyl)sphingosine.
Function: Catalyzes the transfer of galactose to ceramide, a key enzymatic step in the biosynthesis of galactocerebrosides, which are abundant sphingolipids of the myelin membrane of the central nervous system and peripheral nervous system.
Pathway: Sphingolipid metabolism; galactosylceramide biosynthesis.
Similarity: Belongs to the UDP-glycosyltransferase family.
Subcellular Location: Membrane ; Single-pass membrane protein .
KEGG pathways: Metabolic pathways; Sphingolipid metabolism
GO function: 2-hydroxyacylsphingosine 1-beta-galactosyltransferase activity (IEA); UDP-galactose:glucosylceramide beta-1,4-galactosyltransferase activity (TAS)
GO process: axon cargo transport (IEA); central nervous system development (TAS); cytoskeleton organization (IEA); galactosylceramide biosynthetic process (IEA); neuron projection morphogenesis (IEA); paranodal junction assembly (IEA); peripheral nervous system development (TAS); protein localization to paranode region of axon (IEA)
GO component: integral component of membrane (IEA)
Domains: UDP-glucuronosyl/UDP-glucosyltransferase